Curated chemical-gene interactions, Comparative Toxicogenomics Database (part 2 of 2)
Organism: Rattus norvegicus

- Drugs, Chinese Herbal inhibits the reaction [the compound results in increased expression of MMP14 protein] (PMID 18371158)
- Drugs, Chinese Herbal inhibits the reaction [the compound results in decreased expression of MMP2 protein] (PMID 16965748)
- Drugs, Chinese Herbal inhibits the reaction [the compound results in increased expression of MMP2 mRNA] (PMID 17036385)
- pirfenidone inhibits the reaction [the compound results in increased expression of MMP2 mRNA] (PMID 15571005)
- Plant Preparations inhibits the reaction [the compound results in decreased activity of MMP2 protein] (PMID 17348192)
- [Silybin co-treated with Phosphatidylcholines co-treated with Vitamin E] inhibits the reaction [the compound results in increased expression of MMP2 mRNA] (PMID 16169303)
- Ramalin inhibits the reaction [the compound results in decreased expression of NFE2L2 protein] (PMID 30172374)
- Plant Preparations inhibits the reaction [the compound results in increased expression of NOS2 mRNA] (PMID 17724770)
- Resveratrol inhibits the reaction [the compound results in increased expression of NOS2 mRNA] (PMID 20422370)
- Silymarin inhibits the reaction [the compound results in increased expression of NOS2 mRNA] (PMID 16604421, 17724770)
- Thalidomide inhibits the reaction [the compound results in increased expression of NOS2 mRNA] (PMID 16604421)
- Plant Extracts inhibits the reaction [the compound results in decreased expression of NQO1 protein] (PMID 23485615)
- Ramalin inhibits the reaction [the compound results in decreased expression of NQO1 protein] (PMID 30172374)
- Drugs, Chinese Herbal inhibits the reaction [the compound results in increased expression of PCNA protein] (PMID 17666798)
- Silymarin inhibits the reaction [the compound results in increased expression of PCNA protein] (PMID 17666798)
- Drugs, Chinese Herbal inhibits the reaction [the compound results in increased expression of PDGFB mRNA] (PMID 17036385)
- [Silymarin co-treated with the compound] results in decreased transport of RELA protein (PMID 16604421)
- Silymarin inhibits the reaction [the compound results in increased localization of RELA protein] (PMID 17201889)
- tetrandrine inhibits the reaction [the compound results in increased localization of RELA protein] (PMID 17201889)
- [Thalidomide co-treated with the compound] results in decreased transport of RELA protein (PMID 16604421)
- the compound results in increased phosphorylation of and results in increased activity of RPS6KB1 protein (PMID 12971962)
- Leu-Ser-Lys-Leu peptide inhibits the reaction [the compound results in increased phosphorylation of SMAD2 protein] (PMID 14568256)
- Estradiol inhibits the reaction [the compound results in decreased expression of SOD1 protein] (PMID 14659978)
- ferric nitrilotriacetate inhibits the reaction [the compound results in decreased expression of SOD1 protein] (PMID 15842777)
- idoxifene inhibits the reaction [the compound results in decreased expression of SOD1 protein] (PMID 14659978, 15842777)
- Colchicine inhibits the reaction [the compound results in increased expression of TGFB1 protein] (PMID 14726149)
- [Dietary Fats co-treated with the compound] results in increased expression of TGFB1 mRNA (PMID 32833043)
- the compound results in increased expression of and results in increased activity of TGFB1 protein (PMID 14568256)
- Drugs, Chinese Herbal inhibits the reaction [the compound results in increased expression of TGFB1 mRNA] (PMID 15339415, 15864749, 17036385)
- Drugs, Chinese Herbal inhibits the reaction [the compound results in increased expression of TGFB1 protein] (PMID 18371158)
- Leu-Ser-Lys-Leu peptide inhibits the reaction [the compound results in increased expression of and results in increased activity of TGFB1 protein] (PMID 14568256)
- morin inhibits the reaction [the compound results in increased expression of TGFB1 mRNA] (PMID 18629640)
- morin inhibits the reaction [the compound results in increased expression of TGFB1 protein] (PMID 18629640)
- Pioglitazone inhibits the reaction [the compound results in increased expression of TGFB1 mRNA] (PMID 12055599)
- pirfenidone inhibits the reaction [the compound results in increased expression of TGFB1 mRNA] (PMID 15571005)
- Plant Preparations inhibits the reaction [the compound results in increased expression of TGFB1 mRNA] (PMID 17724770)
- Quercetin inhibits the reaction [the compound results in increased expression of TGFB1 protein] (PMID 12956909)
- Resveratrol inhibits the reaction [the compound results in increased expression of TGFB1 mRNA] (PMID 20422370)
- Rosiglitazone inhibits the reaction [the compound results in increased expression of TGFB1 mRNA] (PMID 12055599)
- saikosaponin D inhibits the reaction [the compound results in increased expression of TGFB1 protein] (PMID 17534399)
- salvianolic acid B inhibits the reaction [the compound results in increased expression of TGFB1 protein] (PMID 16009107)
- [Silybin co-treated with Phosphatidylcholines co-treated with Vitamin E] inhibits the reaction [the compound results in increased expression of TGFB1 mRNA] (PMID 16169303)
- Silymarin inhibits the reaction [the compound results in increased expression of TGFB1 mRNA] (PMID 15864749, 17724770)
- tetrandrine inhibits the reaction [the compound results in increased expression of TGFB1 mRNA] (PMID 17201889)
- Thalidomide inhibits the reaction [the compound results in increased expression of TGFB1 mRNA] (PMID 16604421)
- salvianolic acid B inhibits the reaction [the compound results in increased expression of TGFBR1 protein] (PMID 16009107)
- salvianolic acid B inhibits the reaction [the compound results in increased expression of TGFBR2 protein] (PMID 16009107)
- 2-phenyl-4-(3-pyridin-2-yl-1H-pyrazol-4-yl)pyridine inhibits the reaction [the compound results in increased expression of TIMP1 mRNA] (PMID 15723089)
- beta-amyrin inhibits the reaction [the compound results in increased expression of TIMP1 protein] (PMID 27009110)
- [Dietary Fats co-treated with the compound] results in increased expression of TIMP1 mRNA (PMID 32833043)
- Drugs, Chinese Herbal inhibits the reaction [the compound results in increased expression of TIMP1 mRNA] (PMID 15339415, 17036385, 18371158)
- Drugs, Chinese Herbal inhibits the reaction [the compound results in increased expression of TIMP1 protein] (PMID 16270385)
- Flavonoids inhibits the reaction [the compound results in increased expression of TIMP1 protein] (PMID 16270385)
- pirfenidone inhibits the reaction [the compound results in increased expression of TIMP1 mRNA] (PMID 15571005)
- Plant Extracts inhibits the reaction [the compound results in increased expression of TIMP1 mRNA] (PMID 23485615)
- Plant Preparations inhibits the reaction [the compound results in increased expression of TIMP1 protein] (PMID 16270385)
- qishen yiqi inhibits the reaction [the compound results in increased expression of TIMP1 mRNA] (PMID 17432682)
- [Silybin co-treated with Phosphatidylcholines co-treated with Vitamin E] inhibits the reaction [the compound results in increased expression of TIMP1 mRNA] (PMID 16169303)
- Valsartan inhibits the reaction [the compound results in increased expression of TIMP1 mRNA] (PMID 15504291)
- [Dietary Fats co-treated with the compound] results in increased expression of TIMP2 mRNA (PMID 32833043)
- Drugs, Chinese Herbal inhibits the reaction [the compound results in increased expression of TIMP2 mRNA] (PMID 17036385, 18371158)
- Drugs, Chinese Herbal inhibits the reaction [the compound results in increased expression of TIMP2 protein] (PMID 16965748)
- Plant Preparations inhibits the reaction [the compound results in increased expression of TIMP2 protein] (PMID 17348192)
- beta-amyrin inhibits the reaction [the compound results in increased expression of TNF protein] (PMID 27009110)
- Betulinic Acid inhibits the reaction [the compound results in increased expression of TNF protein] (PMID 34472159)
- Drugs, Chinese Herbal inhibits the reaction [the compound results in increased expression of TNF mRNA] (PMID 17036385)
- Drugs, Chinese Herbal inhibits the reaction [the compound results in increased expression of TNF protein] (PMID 18371158)
- Plant Extracts inhibits the reaction [the compound results in increased expression of TNF mRNA] (PMID 23485615)
- Resveratrol inhibits the reaction [the compound results in increased expression of TNF mRNA] (PMID 20422370)
- Silymarin inhibits the reaction [the compound results in increased expression of TNF mRNA] (PMID 16604421)
- Thalidomide inhibits the reaction [the compound results in increased expression of TNF mRNA] (PMID 16604421)
- Zinc Oxide inhibits the reaction [the compound results in increased expression of TNF protein] (PMID 29024620)

Effects on cell and tissue processes:
- the compound results in increased alkaline phosphatase activity, in Serum (PMID 29024620)
- Zinc Oxide inhibits the reaction [the compound results in increased alkaline phosphatase activity], in Serum (PMID 29024620)
- the compound affects aspartate catabolic process, in Liver (PMID 23485615)
- Plant Extracts inhibits the reaction [the compound affects aspartate catabolic process], in Liver (PMID 23485615)
- Betulinic Acid inhibits the reaction [[the compound affects cholesterol metabolic process] which results in increased abundance of Cholesterol], in Liver (PMID 34472159)
- the compound affects cholesterol metabolic process, in Liver (PMID 34472159)
- [the compound affects cholesterol metabolic process] which results in increased abundance of Cholesterol, in Liver (PMID 34472159)
- the compound results in increased collagen biosynthetic process, in Liver (PMID 29024620)
- Zinc Oxide inhibits the reaction [the compound results in increased collagen biosynthetic process], in Liver (PMID 29024620)
- [GJB1 protein affects the susceptibility to [Dietary Fats co-treated with the compound]] which affects collagen fibril organization, in Liver (PMID 32833043)
- Ramalin inhibits the reaction [[the compound affects collagen metabolic process] which results in increased abundance of Hydroxyproline], in Liver (PMID 30172374)
- [Dietary Fats co-treated with the compound] results in increased fat cell differentiation, in Liver (PMID 32833043)
- GJB1 protein affects the reaction [[Dietary Fats co-treated with the compound] results in increased fat cell differentiation], in Liver (PMID 32833043)
- Betulinic Acid inhibits the reaction [the compound results in decreased glucuronosyltransferase activity], in Liver (PMID 34472159)
- Betulinic Acid inhibits the reaction [the compound results in decreased glucuronosyltransferase activity], in Kidney (PMID 34472159)
- the compound results in decreased glucuronosyltransferase activity, in Liver (PMID 34472159)
- the compound results in decreased glucuronosyltransferase activity, in Kidney (PMID 34472159)
- the compound results in decreased glutathione biosynthetic process, in Liver (PMID 29024620)
- Zinc Oxide inhibits the reaction [the compound results in decreased glutathione biosynthetic process], in Liver (PMID 29024620)
- Betulinic Acid inhibits the reaction [[the compound affects glutathione metabolic process] which results in decreased abundance of Glutathione], in Liver (PMID 34472159)
- Betulinic Acid inhibits the reaction [[the compound affects glutathione metabolic process] which results in decreased abundance of Glutathione], in Kidney (PMID 34472159)
- the compound affects glutathione metabolic process, in Liver (PMID 34472159)
- the compound affects glutathione metabolic process, in Kidney (PMID 34472159)
- [the compound affects glutathione metabolic process] which results in decreased abundance of Glutathione, in Liver (PMID 34472159)
- [the compound affects glutathione metabolic process] which results in decreased abundance of Glutathione, in Kidney (PMID 34472159)
- Betulinic Acid inhibits the reaction [the compound results in decreased glutathione peroxidase activity], in Liver (PMID 34472159)
- Betulinic Acid inhibits the reaction [the compound results in decreased glutathione peroxidase activity], in Kidney (PMID 34472159)
- the compound results in decreased glutathione peroxidase activity, in Liver (PMID 34472159)
- the compound results in decreased glutathione peroxidase activity, in Kidney (PMID 34472159)
- Betulinic Acid inhibits the reaction [the compound results in decreased glutathione transferase activity], in Liver (PMID 34472159)
- Betulinic Acid inhibits the reaction [the compound results in decreased glutathione transferase activity], in Kidney (PMID 34472159)
- the compound results in decreased glutathione transferase activity, in Liver (PMID 34472159)
- the compound results in decreased glutathione transferase activity, in Kidney (PMID 34472159)
- [Dietary Fats co-treated with the compound] results in increased inflammatory response, in Liver (PMID 32833043)
- the compound results in increased lactate dehydrogenase activity, in Serum (PMID 29024620)
- Zinc Oxide inhibits the reaction [the compound results in increased lactate dehydrogenase activity], in Serum (PMID 29024620)
- the compound affects L-alanine catabolic process, by transamination, in Liver (PMID 23485615)
- Plant Extracts inhibits the reaction [the compound affects L-alanine catabolic process, by transamination], in Liver (PMID 23485615)
- Betulinic Acid inhibits the reaction [the compound results in increased leukocyte migration involved in inflammatory response], in Liver (PMID 34472159)
- the compound results in increased leukocyte migration involved in inflammatory response, in Liver (PMID 34472159)
- Betulinic Acid inhibits the reaction [[the compound affects lipid catabolic process] which results in increased abundance of Malondialdehyde], in Liver (PMID 34472159)
- Betulinic Acid inhibits the reaction [[the compound affects lipid catabolic process] which results in increased abundance of Malondialdehyde], in Kidney (PMID 34472159)
- the compound affects lipid catabolic process, in Liver (PMID 34472159)
- the compound affects lipid catabolic process, in Kidney (PMID 34472159)
- [the compound affects lipid catabolic process] which results in increased abundance of Malondialdehyde, in Liver (PMID 34472159)
- [the compound affects lipid catabolic process] which results in increased abundance of Malondialdehyde, in Kidney (PMID 34472159)
- the compound results in increased lipid catabolic process, in Liver (PMID 29024620)
- Zinc Oxide inhibits the reaction [the compound results in increased lipid catabolic process], in Liver (PMID 29024620)
- the compound affects lipid oxidation, in Liver (PMID 23485615)
- Acetylcysteine inhibits the reaction [the compound results in increased membrane lipid catabolic process], in Liver (PMID 21114986)
- beta-amyrin inhibits the reaction [[the compound results in increased membrane lipid catabolic process] which results in increased abundance of Malondialdehyde], in Liver (PMID 27009110)
- the compound results in increased membrane lipid catabolic process, in Liver (PMID 21114986)
- [the compound results in increased membrane lipid catabolic process] which results in increased abundance of Malondialdehyde, in Liver (PMID 27009110)
- Betulinic Acid inhibits the reaction [the compound results in increased necrotic cell death], in Liver (PMID 34472159)
- the compound results in increased necrotic cell death, in Liver (PMID 34472159)
- beta-amyrin inhibits the reaction [the compound results in increased negative regulation of catalase activity], in Liver (PMID 27009110)
- the compound results in increased negative regulation of catalase activity, in Liver (PMID 27009110)
- beta-amyrin inhibits the reaction [the compound results in increased negative regulation of glutathione peroxidase activity], in Liver (PMID 27009110)
- the compound results in increased negative regulation of glutathione peroxidase activity, in Liver (PMID 27009110)
- beta-amyrin inhibits the reaction [the compound results in increased negative regulation of superoxide dismutase activity], in Liver (PMID 27009110)
- the compound results in increased negative regulation of superoxide dismutase activity, in Liver (PMID 27009110)
- the compound results in increased ornithine metabolic process, in Liver, Cytoplasm (PMID 2864015)
- Betulinic Acid inhibits the reaction [[the compound affects phospholipid metabolic process] which results in decreased abundance of Phospholipids], in Liver (PMID 34472159)
- Betulinic Acid inhibits the reaction [[the compound affects phospholipid metabolic process] which results in decreased abundance of Phospholipids], in Kidney (PMID 34472159)
- the compound affects phospholipid metabolic process, in Liver (PMID 34472159)
- the compound affects phospholipid metabolic process, in Kidney (PMID 34472159)
- [the compound affects phospholipid metabolic process] which results in decreased abundance of Phospholipids, in Liver (PMID 34472159)
- [the compound affects phospholipid metabolic process] which results in decreased abundance of Phospholipids, in Kidney (PMID 34472159)
- the compound results in increased positive regulation of apoptotic process, in Hepatic Stellate Cells (PMID 17383642)
- the compound affects positive regulation of collagen biosynthetic process, in Liver (PMID 23485615)
- Plant Extracts inhibits the reaction [the compound affects positive regulation of collagen biosynthetic process], in Liver (PMID 23485615)
- the compound results in increased positive regulation of necrotic cell death, in Hepatocytes (PMID 17383642)
- the compound affects positive regulation of tumor necrosis factor production, in Liver (PMID 23485615)
- Plant Extracts inhibits the reaction [the compound affects positive regulation of tumor necrosis factor production], in Liver (PMID 23485615)
- Acetylcysteine inhibits the reaction [the compound results in increased response to oxidative stress], in Liver (PMID 21114986)
- the compound affects response to oxidative stress, in Liver (PMID 23485615)
- the compound results in increased response to oxidative stress, in Liver (PMID 21114986)
- [the compound results in increased response to oxidative stress] which results in decreased abundance of Ascorbic Acid, in Liver (PMID 21114986)
- [the compound results in increased response to oxidative stress] which results in decreased abundance of Glutathione, in Liver (PMID 21114986)
- [the compound results in increased response to oxidative stress] which results in decreased abundance of Vitamin E, in Liver (PMID 21114986)
- Plant Extracts inhibits the reaction [the compound affects response to oxidative stress], in Liver (PMID 23485615)
- Ramalin inhibits the reaction [[the compound affects response to oxidative stress] which results in increased abundance of Malondialdehyde], in Liver (PMID 30172374)
- Betulinic Acid inhibits the reaction [the compound results in decreased superoxide dismutase activity], in Liver (PMID 34472159)
- Betulinic Acid inhibits the reaction [the compound results in decreased superoxide dismutase activity], in Kidney (PMID 34472159)
- the compound results in decreased superoxide dismutase activity, in Liver (PMID 34472159)
- the compound results in decreased superoxide dismutase activity, in Kidney (PMID 34472159)
- the compound affects triglyceride metabolic process, in Liver (PMID 34472159)
- the compound affects triglyceride metabolic process, in Kidney (PMID 34472159)
- [the compound affects triglyceride metabolic process] which results in increased abundance of Triglycerides, in Liver (PMID 34472159)
- [the compound affects triglyceride metabolic process] which results in increased abundance of Triglycerides, in Kidney (PMID 34472159)
- the compound results in decreased urea cycle, in Mitochondria, Liver (PMID 2864015)

Compound: Dimethylnitrosamine (MeSH D004128)
